Organism: Citrifermentans bemidjiense (strain ATCC BAA-1014 / DSM 16622 / JCM 12645 / Bem) (Geobacter bemidjiensis)

Member: D-alanine--D-alanine ligase, gene ddl (Gbem_0494), UniProt B5EBQ4, EC 6.3.2.4
  2 D-alanine + ATP = D-alanyl-D-alanine + ADP + phosphate + H(+) [RHEA:11224]
  Cofactors: Mg(2+), Mn(2+)
  Location: Cytoplasm
  Function: Cell wall formation.
  Evidence for the pathway: by sequence model
Member: Phospho-N-acetylmuramoyl-pentapeptide-transferase, gene mraY (Gbem_0488), UniProt B5EBP8, EC 2.7.8.13
  UDP-N-acetyl-alpha-D-muramoyl-L-alanyl-gamma-D-glutamyl-meso-2,6-diaminopimeloyl-D-alanyl-D-alanine + di-trans,octa-cis-undecaprenyl phosphate = di-trans,octa-cis-undecaprenyl diphospho-N-acetyl-alpha-D-muramoyl-L-alanyl-D-glutamyl-meso-2,6-diaminopimeloyl-D-alanyl-D-alanine + UMP [RHEA:28386]
  Cofactors: Mg(2+)
  Location: Cell inner membrane; Multi-pass membrane protein
  Function: Catalyzes the initial step of the lipid cycle reactions in the biosynthesis of the cell wall peptidoglycan: transfers peptidoglycan precursor phospho-MurNAc-pentapeptide from UDP-MurNAc-pentapeptide onto the lipid carrier undecaprenyl phosphate, yielding undecaprenyl-pyrophosphoryl-MurNAc-pentapeptide, known as lipid I.
  Evidence for the pathway: by sequence model
Member: UDP-N-acetylmuramate--L-alanine ligase, gene murC (Gbem_0492), UniProt B5EBQ2, EC 6.3.2.8
  UDP-N-acetyl-alpha-D-muramate + L-alanine + ATP = UDP-N-acetyl-alpha-D-muramoyl-L-alanine + ADP + phosphate + H(+) [RHEA:23372]
  Location: Cytoplasm
  Evidence for the pathway: by sequence model
Member: UDP-N-acetylmuramoylalanine--D-glutamate ligase, gene murD (Gbem_0489), UniProt B5EBP9, EC 6.3.2.9
  UDP-N-acetyl-alpha-D-muramoyl-L-alanine + D-glutamate + ATP = UDP-N-acetyl-alpha-D-muramoyl-L-alanyl-D-glutamate + ADP + phosphate + H(+) [RHEA:16429]
  Location: Cytoplasm
  Function: Cell wall formation. Catalyzes the addition of glutamate to the nucleotide precursor UDP-N-acetylmuramoyl-L-alanine (UMA).
  Evidence for the pathway: by sequence model
Member: UDP-N-acetylglucosamine--N-acetylmuramyl-(pentapeptide) pyrophosphoryl-undecaprenol N-acetylglucosamine transferase, gene murG (Gbem_0491), UniProt B5EBQ1, EC 2.4.1.227
  di-trans,octa-cis-undecaprenyl diphospho-N-acetyl-alpha-D-muramoyl-L-alanyl-D-glutamyl-meso-2,6-diaminopimeloyl-D-alanyl-D-alanine + UDP-N-acetyl-alpha-D-glucosamine = di-trans,octa-cis-undecaprenyl diphospho-[N-acetyl-alpha-D-glucosaminyl-(1->4)]-N-acetyl-alpha-D-muramoyl-L-alanyl-D-glutamyl-meso-2,6-diaminopimeloyl-D-alanyl-D-alanine + UDP + H(+) [RHEA:31227]
  Location: Cell inner membrane; Peripheral membrane protein; Cytoplasmic side
  Evidence for the pathway: by sequence model

Pathway: peptidoglycan biosynthesis (cell wall biogenesis) in Citrifermentans bemidjiense (strain ATCC BAA-1014 / DSM 16622 / JCM 12645 / Bem) (Geobacter bemidjiensis).
